SynGO synapse annotation of Grm8
Organism: Rattus norvegicus
Type: Gene Ontology causal activity model
Rationale: A previously described antibody against mGluR8 (K88) was used to localize mGluR8 in the rat hippocampus. Slices of rat brain were processed for immunogold EM and mGluR8 was found to localize to the presynape of perforant path CA3 and DG neurons. Both symmetric and asymmetric synapses were observed. 20/11/2017 Pim - Based on the known transmembrane topology of the protein, the "integral component of ... membrane" term was chosen.. Experimental description: Wistar, Materials & Methods

Annotated activities:
1. activity of Grm8 [electron microscopy, immunodetection assay: PMID 9295396]
   occurs in: presynaptic active zone membrane (part of GABA-ergic synapse (part of hippocampal formation)) [PMID 9295396]

2. activity of Grm8 [electron microscopy, immunodetection assay: PMID 9295396]
   occurs in: presynaptic active zone membrane (part of glutamatergic synapse (part of hippocampal formation)) [PMID 9295396]

Gene products: Grm8